an organosulfur compound (cpd44760) in ModelSEED biochemistry

MetaCyc ORGANOSULFUR

Formed in:
- an organosulfur compound [inside] <=> an organosulfur compound [outside] (rxn58730)